MNXR191285: monocyclic monoterpene ketone monooxygenase

Reaction: (1R,4R)-dihydrocarvone + H(+) + O2 + NADPH = (4R,7R)-4-isopropenyl-7-methyloxepan-2-one + NADP(+) + H2O
Mass and charge balanced.
Compounds:
- (1R,4R)-dihydrocarvone (MNXM1105054; chebi:154), C10H16O, charge 0, SMILES C=C(C)[C@@H]1CC[C@@H](C)C(=O)C1
- H(+) (MNXM1; mnx:PROTON), H, charge 1, SMILES [H+]
- O2 (MNXM735438; chebi:15379), O2, charge 0, SMILES O=O
- NADPH (MNXM738702; chebi:57783), C21H26N7O17P3, charge -4, SMILES NC(=O)C1=CN([C@@H]2O[C@H](COP(=O)([O-])OP(=O)([O-])OC[C@H]3O[C@@H](N4C=NC5=C4N=CN=C5N)[C@H](OP(=O)([O-])[O-])[C@@H]3O)[C@@H](O)[C@H]2O)C=CC1
- (4R,7R)-4-isopropenyl-7-methyloxepan-2-one (MNXM1107114; chebi:228), C10H16O2, charge 0, SMILES C=C(C)[C@@H]1CC[C@@H](C)OC(=O)C1
- NADP(+) (MNXM5; chebi:58349), C21H25N7O17P3, charge -3, SMILES NC(=O)C1=CC=C[N+]([C@@H]2O[C@H](COP(=O)([O-])OP(=O)([O-])OC[C@H]3O[C@@H](N4C=NC5=C4N=CN=C5N)[C@H](OP(=O)([O-])[O-])[C@@H]3O)[C@@H](O)[C@H]2O)=C1
- H2O (WATER; mnx:WATER), H2O, charge 0, SMILES [H]O[H]
EC numbers: 1.14.13.105 (monocyclic monoterpene ketone monooxygenase)

The same reaction in each source database:
- KEGG R06386 (monocyclic monoterpene ketone monooxygenase): (1R,4R)-Dihydrocarvone + NADPH + Oxygen + H+ <=> (4R,7R)-4-Isopropenyl-7-methyl-2-oxo-oxepanone + NADP+ + H2O
- MetaCyc RXN-9391: (+)-dihydrocarvone + NADPH + H+ + dioxygen => (4R,7R)-4-isopropenyl-7-methyloxepan-2-one + NADP+ + H2O
- Rhea 52824: (1R,4R)-dihydrocarvone + NADPH + O2 + H(+) = (4R,7R)-4-isopropenyl-7-methyloxepan-2-one + NADP(+) + H2O
- SABIO-RK 12383: H+ + NADPH + O2 + (4R)-Dihydrocarvone = H2O + NADP+ + (4R,7R)-4-Isopropenyl-7-methyl-2-oxo-oxepanone
- ModelSEED rxn39702 (monocyclic monoterpene ketone monooxygenase): NADPH + O2 + H+ + (1R,4R)-Dihydrocarvone = H2O + NADP + (4R,7R)-4-Isopropenyl-7-methyl-2-oxo-oxepanone
